Reaction: diphosphate (MNXM11) + 10,11-dihydro-LTB4-CoA (MNXM162793) + AMP (MNXM728294) = ATP (MNXM3) + CoA (MNXM727276) + 10,11-dihydro-leukotriene B4 (MNXM734227)
Mass and charge balanced.
Compounds:
- diphosphate (MNXM11; chebi:33019), HO7P2, charge -3, SMILES [H]OP(=O)([O-])OP(=O)([O-])[O-]
- 10,11-dihydro-LTB4-CoA (MNXM162793; biggM:CE5969), C41H64N7O19P3S, charge -4, SMILES CCCCC/C=C\C[C@@H](O)CC/C=C/C=C\[C@@H](O)CCCC(=O)SCCNC(=O)CCNC(=O)C(O)C(C)(C)COP(=O)([O-])OP(=O)([O-])OCC1O[C@H](N2C=NC3=C2N=CN=C3N)C(O)C1OP(=O)([O-])[O-]
- AMP (MNXM728294; chebi:456215), C10H12N5O7P, charge -2, SMILES NC1=NC=NC2=C1N=CN2[C@@H]1O[C@H](COP(=O)([O-])[O-])[C@@H](O)[C@H]1O
- ATP (MNXM3; chebi:30616), C10H12N5O13P3, charge -4, SMILES NC1=NC=NC2=C1N=CN2[C@@H]1O[C@H](COP(=O)([O-])OP(=O)([O-])OP(=O)([O-])[O-])[C@@H](O)[C@H]1O
- CoA (MNXM727276; chebi:57287), C21H32N7O16P3S, charge -4, SMILES CC(C)(COP(=O)([O-])OP(=O)([O-])OC[C@H]1O[C@@H](N2C=NC3=C2N=CN=C3N)[C@H](O)[C@@H]1OP(=O)([O-])[O-])[C@@H](O)C(=O)NCCC(=O)NCCS
- 10,11-dihydro-leukotriene B4 (MNXM734227; biggM:CE4987), C20H33O4, charge -1, SMILES CCCCC/C=C\C[C@H](O)CC/C=C/C=C\[C@H](O)CCCC(=O)[O-]

The same reaction in each source database:
- BiGG: AMP C10H12N5O7P + Diphosphate + 10,11-dihydro-LTB4-CoA = ATP C10H12N5O13P3 + Coenzyme A + 10,11-dihydro-leukotriene B4

Names: RE3446

Source identifiers: BiGG RE3446C
MetaNetX MNXR103910
